Organism: Neisseria gonorrhoeae (strain ATCC 700825 / FA 1090)

Sub-pathway: phosphatidylethanolamine from CDP-diacylglycerol
Step 2 of 2: Phosphatidylserine decarboxylase proenzyme, gene psd (NGO_1206), UniProt Q5F7H2, EC 4.1.1.65
  a 1,2-diacyl-sn-glycero-3-phospho-L-serine + H(+) = a 1,2-diacyl-sn-glycero-3-phosphoethanolamine + CO2 [RHEA:20828]
  Cofactors: pyruvate
  Location: Cell membrane; Peripheral membrane protein
  Function: Catalyzes the formation of phosphatidylethanolamine (PtdEtn) from phosphatidylserine (PtdSer).
  Evidence for the pathway: by sequence model

Pathway: phosphatidylethanolamine biosynthesis (phospholipid metabolism) in Neisseria gonorrhoeae (strain ATCC 700825 / FA 1090).
